TH (Homo sapiens): relations recorded in HumanCyc
The pairs below are inferred automatically from reactions and complexes. Any citations are for those, not for the pair itself.

TH catalyses a step that follows the step catalysed by IYD [PMID 6127111, 12210722, 25395621]; PAH [PMID 2575455, 3298976, 6127111, 8101641, 8889590, 9642259 and 2 more]; QDPR [PMID 2575455, 3033643, 6127111, 8101641, 8262916, 10691773 and 1 more]; SLC3A2 [PMID 6127111, 12210722]; SLC7A5 [PMID 6127111, 12210722].
TH catalyses a step that precedes the step catalysed by COMT [PMID 6127111, 12210722]; PCBD1 [PMID 2575455, 6127111, 7744010, 8101641, 8352282, 8444860 and 2 more]; PCBD2 [PMID 6127111, 11980910, 12210722]; TYR [PMID 6127111, 12210722].